EC 3.2.1.130: glycoprotein endo-alpha-1,2-mannosidase (BRENDA)
Reaction: hydrolysis of the terminal alpha-D-glucosyl-(1,3)-D-mannosyl unit from the GlcMan9(GlcNAc)2 oligosaccharide component of the glycoprotein produced in the Golgi membrane
Class: Hydrolases > Glycosylases > Glycosidases, i.e. enzymes that hydrolyse O- and S-glycosyl compounds
Synonyms: alpha-1,2-endomannosidase, alpha-endomannosidase, endo-alpha-1,2-mannanase, endo-alpha-1->2-mannanase, endo-alpha-D-mannosidase, endo-alpha-mannosidase, endomannosidase, GH99, glucosyl mannosidase, glucosylmannosidase, Golgi-endomannosidase, MANEA
MetaCyc pathways: protein N-glycosylation processing phase (plants and animals)

Protein:
- Mus musculus, no activity in Cricetulus griseus, Rattus norvegicus, Cricetulus griseus, Homo sapiens, Bacteroides thetaiotaomicron, Bacteroides xylanisolvens, Bos taurus [Karaivanova 1998, Dong 2000, Spiro 2000, Roth 2003, Torossi 2007, Farrer 2009, Stehli 2008, Torossi 2010, Iwamoto 2014, Hakki 2015, Kukushkin 2012, Jensen 2014]
- CD-strain; Rattus norvegicus, Rattus norvegicus Cd [Lubas 1987, Hiraizumi 1994]
- CHO cell line having no detectable endomannosidase activity; no activity in Cricetulus griseus [Karaivanova 1998]
- Wistar; Rattus norvegicus, Rattus norvegicus Wistar [Tulsiani 1990, Zuber 2000]
- Wistar; buffalo rat; Rattus norvegicus [Zuber 2000]
- bovine; Bos taurus [Karaivanova 1998]
- buffalo rat; Rattus norvegicus [Karaivanova 1998]
- dog; Canis lupus familiaris [Karaivanova 1998]
- kangaroo rat; Dipodomys ordii [Karaivanova 1998]
- mutant Lec23; no activity in Cricetulus griseus [Spiro 2000]
- pig; Sus scrofa [Karaivanova 1998]
- syrian or golden hamster; Mesocricetus auratus [Karaivanova 1998]
- BT_3862 (Q8A109); Bacteroides thetaiotaomicron, Bacteroides thetaiotaomicron DSM 2079 [Thompson 2012]
- BXY_34140 (D6D1V7); Bacteroides xylanisolvens, Bacteroides xylanisolvens XB1A [Thompson 2012, BRENDA reference 750327, Petricevic 2017]
- Manea (Q5GF25); Rattus norvegicus [Spiro 1997, Hamilton 2005, Torossi 2006, Torossi 2007]
- MANEA (Q5SRI9); Homo sapiens [Hamilton 2005, Dedola 2016, Iwamoto 2017]

Natural substrates and products:
- GlcMan7GlcNAc2 + H2O -> Man6GlcNAc2 + glucosyl alpha(1->3)-D-mannose; Bacteroides thetaiotaomicron, Bacteroides thetaiotaomicron DSM 2079 [Thompson 2012]
- GlcMan7GlcNAc2 + H2O -> Man6GlcNAc2 + glucosyl alpha-(1->3)-D-mannose; Bacteroides xylanisolvens, Bacteroides xylanisolvens XB1A [Thompson 2012]
- GlcMan9GlcNAc + H2O -> Man8GlcNAc + glucosyl alpha1,3-mannose; Rattus norvegicus, Rattus norvegicus Cd, Mus musculus, Sus scrofa, Bos taurus, Canis lupus familiaris, Mesocricetus auratus, Dipodomys ordii [Lubas 1987, Spiro 1997, Karaivanova 1998, Spiro 2000]
- GlcMan9GlcNAc + H2O -> Man8GlcNAc + glucosyl alpha1,3-mannose (biosynthesis of N-linked glycoproteins); Rattus norvegicus, Rattus norvegicus Wistar [Tulsiani 1990]
- GlcMan9GlcNAc + H2O -> Man8GlcNAc + glucosyl alpha1,3-mannose (glucose trimming of asparagine-linked oligosaccharides); Rattus norvegicus [Roth 2003]
- GlcMan9GlcNAc + H2O -> Man8GlcNAc + glucosyl alpha1,3-mannose (only processing enzyme which cleaves internally and provides an alternate deglucosylation pathway); Rattus norvegicus [Dong 2000]
- GlcMan9GlcNAc + H2O -> Man8GlcNAc + glucosyl alpha1,3-mannose (processing enzyme, accomplishes deglucosylation of glycoproteins with N-linked carbohydrate units); Rattus norvegicus, Rattus norvegicus Cd [Hiraizumi 1994]
- GlcMan9GlcNAc + H2O -> Man8GlcNAc + glucosyl alpha1,3-mannose (triming of N-linked oligosaccharides); Rattus norvegicus, Rattus norvegicus Wistar [Zuber 2000]
- GlcMan9GlcNAc2 + H2O -> ?; Bacteroides xylanisolvens, Bacteroides thetaiotaomicron, Bacteroides thetaiotaomicron DSM 2079, Bacteroides xylanisolvens XB1A [Thompson 2012]

Substrates and products:
- also acts effectively on oligosaccharide lipids; Rattus norvegicus [Spiro 2000]
- little or no activity with di- or triglucosylated oligosaccharide as substrate; Rattus norvegicus, Rattus norvegicus Wistar [Tulsiani 1990]
- the enzyme is able to mediate transglycosylation from alpah-glycosyl-fluorides; Homo sapiens [Iwamoto 2017]
- (3R,4R,5R)-3-(alpha-D-mannopyranosyloxy)-4-hydroxy-5-(hydroxymethyl)-piperidine + H2O -> D-mannose + (3R,4R,5R)-3,4-dihydroxy-5-hydroxymethylpiperidine; Bacteroides thetaiotaomicron [Hakki 2015]
- (alpha-Man-(1->3)-isofagomine) + H2O -> D-mannose + isofagomine; Bacteroides xylanisolvens [Hakki 2015]
- 3-N-dansylaminopropyl [alpha-D-glucopyranosyl-(1->3)]-alpha-D-mannopyranosyl-(1->2)-alpha-D-mannopyranosyl (1->2)-alpha-D-mannopyranoside + H2O -> 3-N-dansylaminopropyl-alpha-D-mannopyranosyl-(1->2)-alpha-D-mannopyranoside + ?; Homo sapiens [Iwamoto 2014]
- 4-methylumbelliferyl (alpha-D-glucopyranosyl)-(1->3)-alpha-D-mannopyranoside + H2O -> ?; Bacteroides thetaiotaomicron, Bacteroides xylanisolvens [Hakki 2015]
- 4-methylumbelliferyl (alpha-D-mannopyranosyl)-(1->3)-alpha-D-mannopyranoside + H2O -> ?; Bacteroides thetaiotaomicron, Bacteroides xylanisolvens [Hakki 2015]
- alpha-glucopyranosyl-(1->3)-alpha-mannopyranosyl fluoride + H2O -> ?; Bacteroides xylanisolvens, Bacteroides thetaiotaomicron, Bacteroides thetaiotaomicron DSM 2079, Bacteroides xylanisolvens XB1A [Thompson 2012]
- alpha-mannan + H2O -> ?; Bacteroides thetaiotaomicron, Bacteroides xylanisolvens [Hakki 2015]
- Glc(1->3)Man9GlcNAc2 + H2O -> Man8GlcNAc + glucosyl alpha(1->3)-mannose; Bacteroides thetaiotaomicron, Bacteroides thetaiotaomicron DSM 2079 [Thompson 2012]
- Glc(1->3)Man9GlcNAc2 + H2O -> Man8GlcNAc + glucosyl alpha1,3-mannose; Bacteroides xylanisolvens, Bacteroides xylanisolvens XB1A [Thompson 2012]
- Glc1Man5GlcNAc1 + H2O -> ? (in general, endomannosidase variants preferentially process monoglucosylated oligosaccharides with truncated mannose chains, i.e. highest levels of activity are observed for Glc1Man5GlcNAc1 and Glc1Man7GlcNAc1/2); Bos taurus [Kukushkin 2012]
- Glc2Man9GlcNAc + H2O -> ? (at 14% the rate of GlcMan9GlcNAc hydrolysis); Rattus norvegicus [Tulsiani 1990]
- Glc3Man9GlcNAc2 + H2O -> ?; Rattus norvegicus, Rattus norvegicus Wistar [Dong 2000, Zuber 2000, Roth 2003]
- Glc3Man9GlcNAc2 + H2O -> ? (at 11% the rate of GlcMan9GlcNAc hydrolysis); Rattus norvegicus [Tulsiani 1990]
- GlcMan5GlcNAc2 + H2O -> alpha-D-glucosyl-1,3-D-mannopyranose + Man4GlcNAc2 (37°C); Rattus norvegicus, Homo sapiens [Hamilton 2005]
- GlcMan7GlcNAc + H2O -> ? (at 71% the rate of GlcMan9GlcNAc hydrolysis); Rattus norvegicus, Rattus norvegicus Wistar [Tulsiani 1990]
- GlcMan8GlcNAc + H2O -> ?; Rattus norvegicus [Spiro 2000]
- GlcMan8GlcNAc + H2O -> ? (at 89% the rate of GlcMan9GlcNAc hydrolysis); Rattus norvegicus, Rattus norvegicus Wistar [Tulsiani 1990]
- GlcMan9GlcNAc + H2O -> Man8GlcNAc + glucosyl alpha1,3-mannose; Rattus norvegicus, Rattus norvegicus Cd, Rattus norvegicus Wistar, Homo sapiens [Hiraizumi 1994, Spiro 1997, Zuber 2000, Roth 2003, Jensen 2014]
- GlcMan9GlcNAc + H2O -> Man8GlcNAc + glucosyl alpha1,3-mannose (best substrate); Rattus norvegicus, Rattus norvegicus Wistar [Tulsiani 1990]
- GlcMan9GlcNAc + H2O -> Man8GlcNAc + glucosyl alpha1,3-mannose (product: cleaves internally between the glucose-substituted mannose and the remaining oligosaccharide to release a Glcalpha1,3Man disaccharide); Rattus norvegicus [Dong 2000]
- GlcMan9GlcNAc2-[protein] + H2O -> Man8GlcNAc2-[protein] (isomer 8A1,2,3B1,2) + alpha-D-glucosyl-(1->3)-alpha-D-mannopyranose (the enzyme removes Glc-alpha-(1->3)-Man unit from G1M9-native and -misfolded-crambins. The enzyme does not have specific preference for correctly folded or misfolded protein structure); Homo sapiens [Dedola 2016]
- human alpha1-antitrypsin + H2O -> ?; Cricetulus griseus, Rattus norvegicus [Torossi 2007]
- human alpha1-antitrypsin + H2O -> ? (acts on both native and misfolded variants of alpha1-antitrypsin, establishing its function as a Golgi apparatus-located back-up mechanism for protein N-glycosylation); Rattus norvegicus [Torossi 2006]
- methyl alpha-D-mannopyranosyl-(1->3)-alpha-D-mannopyranosyl-(1->2)-alpha-D-mannopyranosyl-(1->2)-alpha-D-mannopyranoside + H2O -> alpha-(1->3)-D-mannobiose + methyl alpha-(1->2)-D-mannobioside + ?; Bacteroides thetaiotaomicron, Bacteroides xylanisolvens [Hakki 2015]
- vesicular stomatitis virus G protein + H2O -> ?; Rattus norvegicus [Spiro 2000]
- vesicular stomatitis virus G protein + H2O -> ? (G protein processing in vivo); Mus musculus, Rattus norvegicus, Sus scrofa, Bos taurus, Canis lupus familiaris, Mesocricetus auratus, Dipodomys ordii [Karaivanova 1998]

Activators (+):
- Triton X-100 (requirement, membrane-bound enzyme); Rattus norvegicus [Tulsiani 1990]

Inhibitors (-):
- brefeldin A prevents the maturation of endomannosidase; Rattus norvegicus [Torossi 2010]
- not impaired by 1-deoxynojirimycin, no inhibition by EDTA; Rattus norvegicus [Lubas 1987]
- unaffected by glucosidase inhibitors; Rattus norvegicus [Roth 2003]
- (3R,4R,5R)-3-(alpha-D-glucopyranosyloxy)-4-hydroxy-5-(hydroxymethyl)piperidine; Bacteroides thetaiotaomicron, Bacteroides xylanisolvens [Thompson 2012]
- alpha-glucopyranosyl-(1->3)-deoxymannojirimycin; Bacteroides thetaiotaomicron, Bacteroides xylanisolvens [Thompson 2012]
- alpha-Man-1,3-noeuromycin (potent inhibitor); Bacteroides xylanisolvens [Petricevic 2017]
- alpha-mannopyranosyl-(1->3)-isofagomine; Bacteroides xylanisolvens [Hakki 2015]
- alpha-mannopyranosyl-1->3-isofagomine; Bacteroides thetaiotaomicron [Hakki 2015]
- alpha-mannosyl-1,3-(2-aminodeoxymannojirimycin) (the inhibitor binds like other iminosugar inhibitors. The poor inhibition shown by this compound is not a result of a failure to achieve the expected interaction with the general base, but rather the reduction in basicity of the endocyclic nitrogen caused by introduction of a vicinal, protonated amine at C2); Bacteroides xylanisolvens [BRENDA reference 750327]
- alpha-mannosyl-1,3-mannoimidazole (the inhibitor binds with the imidazole headgroup distorted downwards, a result of an unfavourable interaction with a conserved active site tyrosine); Bacteroides xylanisolvens [BRENDA reference 750327]
- Glucosyl alpha1-3(1-deoxy)mannojirimycin; Rattus norvegicus [Hiraizumi 1994]

KM:
- 0.038 mM for 4-methylumbelliferyl (alpha-D-mannopyranosyl)-(1->3)-alpha-D-mannopyranoside (wild type enzyme, in 25 mM HEPES pH 7.0, 100 mM NaCl, at 37°C); Bacteroides xylanisolvens [Hakki 2015]
- 0.404 mM for 4-methylumbelliferyl (alpha-D-glucopyranosyl)-(1->3)-alpha-D-mannopyranoside (wild type enzyme, in 25 mM HEPES pH 7.0, 100 mM NaCl, at 37°C); Bacteroides xylanisolvens [Hakki 2015]
- 0.48 mM for alpha-glucopyranosyl-(1->3)-alpha-mannopyranosyl fluoride (wild type enzyme, at pH 8.0 and 37°C); Bacteroides thetaiotaomicron [Thompson 2012]
- 0.7 mM for alpha-glucopyranosyl-(1->3)-alpha-mannopyranosyl fluoride (wild type enzyme, at pH 8.0 and 37°C); Bacteroides xylanisolvens [Thompson 2012]
- 1.827 mM for 4-methylumbelliferyl (alpha-D-mannopyranosyl)-(1->3)-alpha-D-mannopyranoside (wild type enzyme, in 25 mM HEPES pH 7.0, 100 mM NaCl, at 37°C); Bacteroides thetaiotaomicron [Hakki 2015]
- 2.6 mM for alpha-glucopyranosyl-(1->3)-alpha-mannopyranosyl fluoride (mutant enzyme E332A, at pH 8.0 and 37°C); Bacteroides thetaiotaomicron [Thompson 2012]

kcat:
- 0.0000717 s-1 for 4-methylumbelliferyl (alpha-D-glucopyranosyl)-(1->3)-alpha-D-mannopyranoside (wild type enzyme, in 25 mM HEPES pH 7.0, 100 mM NaCl, at 37°C); Bacteroides xylanisolvens [Hakki 2015]
- 0.00008 s-1 for 4-methylumbelliferyl (alpha-D-mannopyranosyl)-(1->3)-alpha-D-mannopyranoside (wild type enzyme, in 25 mM HEPES pH 7.0, 100 mM NaCl, at 37°C); Bacteroides xylanisolvens [Hakki 2015]
- 0.00115 s-1 for 4-methylumbelliferyl (alpha-D-mannopyranosyl)-(1->3)-alpha-D-mannopyranoside (wild type enzyme, in 25 mM HEPES pH 7.0, 100 mM NaCl, at 37°C); Bacteroides thetaiotaomicron [Hakki 2015]
- 0.58 s-1 for alpha-glucopyranosyl-(1->3)-alpha-mannopyranosyl fluoride (mutant enzyme E332A, at pH 8.0 and 37°C); Bacteroides thetaiotaomicron [Thompson 2012]
- 4.77 s-1 for alpha-glucopyranosyl-(1->3)-alpha-mannopyranosyl fluoride (wild type enzyme, at pH 8.0 and 37°C); Bacteroides thetaiotaomicron [Thompson 2012]
- 6.34 s-1 for alpha-glucopyranosyl-(1->3)-alpha-mannopyranosyl fluoride (wild type enzyme, at pH 8.0 and 37°C); Bacteroides xylanisolvens [Thompson 2012]

kcat/KM:
- 0.2 mM-1 s-1 for alpha-glucopyranosyl-(1->3)-alpha-mannopyranosyl fluoride (mutant enzyme E332A, at pH 8.0 and 37°C); Bacteroides thetaiotaomicron [Thompson 2012]
- 0.208 mM-1 s-1 for 4-methylumbelliferyl (alpha-D-mannopyranosyl)-(1->3)-alpha-D-mannopyranoside (wild type enzyme, in 25 mM HEPES pH 7.0, 100 mM NaCl, at 37°C); Bacteroides xylanisolvens [Hakki 2015]
- 1.78 mM-1 s-1 for 4-methylumbelliferyl (alpha-D-glucopyranosyl)-(1->3)-alpha-D-mannopyranoside (wild type enzyme, in 25 mM HEPES pH 7.0, 100 mM NaCl, at 37°C); Bacteroides xylanisolvens [Hakki 2015]
- 102.7 mM-1 s-1 for 4-methylumbelliferyl (alpha-D-glucopyranosyl)-(1->3)-alpha-D-mannopyranoside (wild type enzyme, in 25 mM HEPES pH 7.0, 100 mM NaCl, at 37°C); Bacteroides thetaiotaomicron [Hakki 2015]
- 6.3 mM-1 s-1 for 4-methylumbelliferyl (alpha-D-mannopyranosyl)-(1->3)-alpha-D-mannopyranoside (wild type enzyme, in 25 mM HEPES pH 7.0, 100 mM NaCl, at 37°C); Bacteroides thetaiotaomicron [Hakki 2015]
- 9.1 mM-1 s-1 for alpha-glucopyranosyl-(1->3)-alpha-mannopyranosyl fluoride (wild type enzyme, at pH 8.0 and 37°C); Bacteroides xylanisolvens [Thompson 2012]
- 9.9 mM-1 s-1 for alpha-glucopyranosyl-(1->3)-alpha-mannopyranosyl fluoride (wild type enzyme, at pH 8.0 and 37°C); Bacteroides thetaiotaomicron [Thompson 2012]

Specific activity:
- specific activity 10.855 units/mg, 1 unit is the amount of enzyme that catalyzes the release of 1000 dpm of glucosyl-alpha-3Man in 1 h; Rattus norvegicus [Hiraizumi 1994]

Function:
- physiological function (the alpha-endomannosidase gene is associated with panic disorder and social anxiety disorder); Homo sapiens [Jensen 2014]

Expression:
- down-regulated (the level of alpha-endomannosidase mRNA is reduced to 89%, 54% and 34% at 2, 5 and 10 h, respectively, after the addition of actinomycin D); Homo sapiens [Jensen 2014]

Localisation:
- cytoplasm (its cytoplasmic domain is required for its efficient Golgi localization. Proper topology rather than the presence of positively charged amino acids in the cytoplasmic tail is critical for Golgi localization of rat endomannosidase); Rattus norvegicus [Stehli 2008]
- endoplasmic reticulum; Rattus norvegicus, Cricetulus griseus [Dong 2000, Zuber 2000, Roth 2003, Torossi 2007]
- endoplasmic reticulum (rough endoplasmic reticulum); Rattus norvegicus [Lubas 1987]
- Golgi apparatus; Rattus norvegicus, Cricetulus griseus, Bos taurus [Dong 2000, Zuber 2000, Roth 2003, Torossi 2007, Kukushkin 2012]
- Golgi apparatus (in pre-Golgi intermediates); Rattus norvegicus [Torossi 2006]
- Golgi apparatus (pre-Golgi intermediate); Rattus norvegicus [Roth 2003]
- Golgi apparatus (recombinant rat endomannosidase exhibits a cis- and medial-Golgi localization); Rattus norvegicus [Torossi 2010]
- Golgi membrane; Rattus norvegicus, Homo sapiens [Lubas 1987, Hiraizumi 1994, Spiro 1997, Zuber 2000, Roth 2003, Hamilton 2005]
- membrane; Rattus norvegicus [Lubas 1987, Tulsiani 1990, Hiraizumi 1994]
- membrane (rat endomannosidase is a type II membrane protein, its transmembrane domain is required for its efficient Golgi localization, i.e. is necessary for the Golgi retention); Rattus norvegicus [Stehli 2008]
- microsome (intrinsic microsomal membrane component); Rattus norvegicus [Tulsiani 1990]

Source tissue:
- clone 9 hepatocyte; Rattus norvegicus [Torossi 2006]
- endothelial cells are unreactive for endomannosidase, no activity in stomach mucosa, adrenal cortex and medulla, and testis sertoli cells; Rattus norvegicus [Dong 2000]
- BHK cell (baby hamster kidney cell line served as host for vesicular stomatitis virus); Mesocricetus auratus [Karaivanova 1998]
- brain; Rattus norvegicus, Homo sapiens [Tulsiani 1990, Hamilton 2005]
- BRL cell (BRL3A cell line); Rattus norvegicus [Zuber 2000]
- BRL cell (liver cell line served as host for vesicular stomatitis virus); Rattus norvegicus [Karaivanova 1998]
- BRL-3A cell; Rattus norvegicus [Torossi 2006]
- BW5147.3 cell (thymoma cell line served as host for vesicular stomatitis virus); Mus musculus [Karaivanova 1998]
- CHO-K1 cell (no activity due to molecular defect in endomannosidase, CHO cells have a W188C substitution, Trp188 is critical for Golgi localization and in vivo activity of endomannosidase); Cricetulus griseus [Torossi 2007]
- colon (surface epithelium and crypt epithelium); Rattus norvegicus [Dong 2000]
- epithelial cell; Sus scrofa [Karaivanova 1998]
- fibroblast; Rattus norvegicus [Karaivanova 1998]
- heart; Rattus norvegicus, Homo sapiens [Hamilton 2005]
- hepatocyte; Rattus norvegicus [Dong 2000, Zuber 2000, Torossi 2010]
- hepatoma cell (clone 9); Rattus norvegicus [Zuber 2000]
- jejunum (villus epithelium and crypt epithelium); Rattus norvegicus [Dong 2000]
- kidney; Rattus norvegicus, Sus scrofa, Canis lupus familiaris, Mesocricetus auratus, Homo sapiens [Karaivanova 1998, Hamilton 2005]
- kidney (Madin-Darby bovine kidney cell); Bos taurus [Kukushkin 2012]
- kidney (distal and collecting tubules, no activity in proximal tubules); Rattus norvegicus [Dong 2000]
- liver; Rattus norvegicus [Lubas 1987, Hiraizumi 1994, Spiro 1997, Karaivanova 1998, Dong 2000, Zuber 2000]
- liver (most prominent); Rattus norvegicus, Homo sapiens [Hamilton 2005]
- lung; Rattus norvegicus, Homo sapiens [Hamilton 2005]
- lymphoblastoid cell line; Homo sapiens [Jensen 2014]
- MDBK cell (cell line served as host for vesicular stomatitis virus); Bos taurus [Karaivanova 1998]
- MDCK cell (kidney cell line served as host for vesicular stomatitis virus); Canis lupus familiaris [Karaivanova 1998]
- muscle; Rattus norvegicus, Homo sapiens [Hamilton 2005]
- neuron; Rattus norvegicus [Dong 2000]
- NRK cell (cell line serves as host for vesicular stomatitis virus); Rattus norvegicus [Karaivanova 1998]
- pancreas; Rattus norvegicus, Homo sapiens [Hamilton 2005]
- pancreas (acinar cells); Rattus norvegicus [Dong 2000]
- placenta; Rattus norvegicus, Homo sapiens [Hamilton 2005]
- Pt-K1 cell (cell line serves as host for vesicular stomatitis virus); Dipodomys ordii [Karaivanova 1998]
- RL-19 cell (liver cell line); Rattus norvegicus [Zuber 2000]
- testis (seminiferous tubules and Leydig cells); Rattus norvegicus [Dong 2000]
- thyroid gland (follicular cells); Rattus norvegicus [Dong 2000]

Post-translational modification:
- phosphoprotein (phosphorylation is occurring in the Golgi apparatus); Rattus norvegicus [Torossi 2010]

Variants:
- in CHO-K1 cells expressing DELTAsig-rEndo, lacking the whole signal sequence, or DELTATMD-rEndo, lacking the transmembrane domain, endomannosidase is undetectable. DELTACT-rEndo, lacking the cytoplasmic tail, exhibits an ER localization and fails to maintain a type II membrane topology; Rattus norvegicus [Stehli 2008]
- C188A (enzymatic activity can not be fully rescued with a back-engineered Cys188Ala CHO cell endomannosidase); Cricetulus griseus [Torossi 2007]
- C188S (enzymatic activity can not be fully rescued with a back-engineered Cys188Ser CHO cell endomannosidase); Cricetulus griseus [Torossi 2007]
- C188W (enzyme activity can be reversed in cells with a back-engineered Cys188Trp CHO cell endomannosidase, in particular N-glycans of alpha1-antitrypsin become fully processed); Cricetulus griseus [Torossi 2007]
- E154A (the mutant shows near zero activity); Bacteroides thetaiotaomicron [Thompson 2012]
- E329A (the mutant shows near zero activity); Bacteroides thetaiotaomicron [Thompson 2012]
- E332A (the mutant shows approximate 50fold decrease in catalytic activity with respect to wild type enzyme); Bacteroides thetaiotaomicron [Thompson 2012]
- E333Q (inactive); Bacteroides xylanisolvens [Hakki 2015]
- E407D (the mutant has excellent transglycosylation activity and extremely low hydrolytic activity. The minimum motif required for glycosyl acceptor is Man-alpha-(1->2)-Man); Homo sapiens [Iwamoto 2017]
- W188C (molecular defect in CHO cells, is functionally important since it alone results in endoplasmic reticulum mislocalization of endomannosidase and causes greatly reduced in vivo activity); Cricetulus griseus [Torossi 2007]
- W188C (processing of the oligosaccharides of alpha1-antitrypsin is reduced, greatly diminished enzyme activity); Rattus norvegicus [Torossi 2007]

Subunits:
- x * 50000, SDS-PAGE; Bos taurus [Kukushkin 2012]
- x * 55000, SDS-PAGE; Homo sapiens [Hamilton 2005]
- x * 59000, SDS-PAGE; Rattus norvegicus [Hamilton 2005]
- oligomer (? * 56000 + ? * 60000, 8-10 subunits, SDS-PAGE); Rattus norvegicus [Hiraizumi 1994]

Molecular weight:
- 380000 Da (gel filtration); Rattus norvegicus [Tulsiani 1990]
- 50000 Da (x * 50000, SDS-PAGE); Bos taurus [Kukushkin 2012]
- 52000 cDNA analysis; Rattus norvegicus [Spiro 1997]
- 53000 Da (ER-retained CHO cell endomannosidase, immunoprecipitation/Western blot analysis); Cricetulus griseus [Torossi 2007]
- 53220 Da (sequence analysis); Cricetulus griseus [Torossi 2007]
- 55000 Da (x * 55000, SDS-PAGE); Homo sapiens [Hamilton 2005]
- 56000 Da (? * 56000 + ? * 60000, 8-10 subunits, SDS-PAGE); Rattus norvegicus [Hiraizumi 1994]
- 56000 Da (SDS-PAGE); Rattus norvegicus [Dong 2000]
- 560000 Da (gel filtration); Rattus norvegicus [Hiraizumi 1994]
- 58000 Da (Golgi-localized rat endomannosidase species, immunoprecipitation/Western blot analysis); Rattus norvegicus [Torossi 2007]
- 59000 Da (x * 59000, SDS-PAGE); Rattus norvegicus [Hamilton 2005]
- 60000 Da (? * 56000 + ? * 60000, 8-10 subunits, SDS-PAGE); Rattus norvegicus [Hiraizumi 1994]
- 61000 Da (Golgi-localized rat endomannosidase species, immunoprecipitation/Western blot analysis); Rattus norvegicus [Torossi 2007]

pH optimum:
- 6 (optimum for transglycosylation); Homo sapiens [Iwamoto 2017]
- 6.2; Homo sapiens [Hamilton 2005]
- 6.2-6.8; Rattus norvegicus [Tulsiani 1990]
- 7; Rattus norvegicus [Lubas 1987]

pH range:
- 4-9 (about half-maximal activity at pH 6 and 8.5); Rattus norvegicus [Lubas 1987]
- 5.5-7.5 (about half-maximal activity at pH 5.8 and 7.7); Rattus norvegicus [Tulsiani 1990]

Temperature optimum:
- 37 °C; Homo sapiens [Hamilton 2005]

Storage:
- -70°C, isolated membranes, storage for 40 days with several freeze-thawings results in about a 30% loss in activity; Rattus norvegicus [Lubas 1987]
- -80°C, in intact Golgi membranes, 10% loss of activity within 6 months; Rattus norvegicus [Hiraizumi 1994]
- -80°C, purified enzyme, at 0.03 mg protein/ml pH 6.8, 50% loss of activity within 6 months, increased stability at 0.5 mg protein/ml, bovine serum albumin stabilizes; Rattus norvegicus [Hiraizumi 1994]

Crystal structure:
- single wavelength anomalous dispersion technique; Bacteroides xylanisolvens, Bacteroides thetaiotaomicron [Thompson 2012]
- wild type and mutant enzyme E333Q, in complex with 4-methylumbelliferyl (alpha-D-glucopyranosyl)-(1->3)-alpha-D-mannopyranoside or alpha-mannopyranosyl-(1->3)-isofagomine, hanging drop vapor diffusion method, using 2.8 M sodium acetate pH 6.4; Bacteroides xylanisolvens [Hakki 2015]

Cloning:
- cDNA expressed in Escherichia coli; Rattus norvegicus [Spiro 1997]
- cloning of endomannosidase from CHO-K1 cells, amplicon subcloned into the Hind III/Xho I sites of the expression vector pcDNA6/myc-His, in frame with the C-terminal myc- and His-tag. Myc-tagged CHO endomannosidase expressed in CHO Lec23 cells. Generation of rat/CHO endomannosidase hybrid constructs; Cricetulus griseus [Torossi 2007]
- endomannosidase subcloned into the HindIII/XhoI site of the pcDNA6 vector in frame with the myc-tag or into the Hind III/Bam HI site of the pEGFP vector for endomannosidase, expressed in CHO-K1 cells. CHO-K1 cells expressing DELTAsig-rEndo or DELTATMD-rEndo; Rattus norvegicus [Stehli 2008]
- expresion in Escherichia coli; Homo sapiens [Iwamoto 2017]
- expressed in CHO-K1 cells; Rattus norvegicus [Torossi 2010]
- expressed in Escherichia coli BL21(DE3) cells; Bacteroides xylanisolvens, Bacteroides thetaiotaomicron [Thompson 2012]
- expressed in Escherichia coli JM109; Rattus norvegicus [Dong 2000]
- expression in Escherichia coli; Homo sapiens [Dedola 2016]
- expression in Pichia pastoris; Rattus norvegicus, Homo sapiens [Hamilton 2005]
- myc-tagged rat endomannosidase expressed in CHO Lec23 cells, generation of rat/CHO endomannosidase hybrid constructs; Rattus norvegicus [Torossi 2007]
- subcloned into the expression vector pcDNA6/myc-His, overexpression in clone 9 cells and castanospermine-treated hepatocytes; Rattus norvegicus [Torossi 2006]

Purification:
- NiSO4-charged HiTrap column chromatography and S75 gel filtration; Bacteroides xylanisolvens, Bacteroides thetaiotaomicron [Thompson 2012]
- partial; Rattus norvegicus [Tulsiani 1990]
- recombinant protein, expressed in Escherichia coli; Rattus norvegicus [Spiro 1997, Dong 2000]

Application:
- medicine (cocaine-induced paranoia is associated with 6 single-nucleotide polymorphisms in European American families and 9 single-nucleotide polymorphisms in African American families. Association of MANEA single-nucleotide polymorphisms with cocaine dependence in both family samples is much weaker. The A allele of the 3' untranslated region single-nucleotide polymorphism rs9387522 is associated with increased risk of cocaine-induced paranoia); Homo sapiens [Farrer 2009]
- synthesis (the mutant has excellent transglycosylation activity and extremely low hydrolytic activity. The minimum motif required for glycosyl acceptor is Man-alpha-(1->2)Man. The synthetic utility of the enzyme is demonstrated by generation of a high-mannose-type undecasaccharide (Glc1Man9GlcNAc2)); Homo sapiens [Iwamoto 2017]

Names used:
- alpha-1,2-endomannosidase; Rattus norvegicus, Homo sapiens [Hamilton 2005]
- alpha-endomannosidase; Homo sapiens [Farrer 2009, Jensen 2014]
- BtGH99; Bacteroides xylanisolvens [BRENDA reference 750327]
- endo-alpha-1,2-mannanase; Bacteroides xylanisolvens [Hakki 2015, BRENDA reference 750327, Petricevic 2017]
- endo-alpha-1,2-mannosidase; Bacteroides xylanisolvens [BRENDA reference 750327]
- endo-alpha-1->2-mannanase; Bacteroides thetaiotaomicron [Hakki 2015]
- endo-alpha-mannosidase; Homo sapiens, Bos taurus, Bacteroides xylanisolvens, Bacteroides thetaiotaomicron [Iwamoto 2014, Kukushkin 2012, Thompson 2012]
- endomannosidase; Rattus norvegicus, Cricetulus griseus, Bos taurus [Torossi 2006, Torossi 2007, Stehli 2008, Torossi 2010, Kukushkin 2012]
- GH99; Bacteroides thetaiotaomicron, Bacteroides xylanisolvens [Hakki 2015, Thompson 2012]
- Golgi endo-a-mannosidase; Homo sapiens [Dedola 2016, Iwamoto 2017]
- Golgi-endomannosidase; Cricetulus griseus, Rattus norvegicus [Torossi 2007]
- MANEA; Homo sapiens [Farrer 2009, Jensen 2014]

References:
[Lubas 1987] Lubas, W.A.; Spiro, R.G. Golgi endo-alpha-D-mannosidase from rat liver, a novel N-linked carbohydrate unit processing enzyme (1987), J. Biol. Chem., 262, 3775-3781.
[Tulsiani 1990] Tulsiani, D.R.P.; Coleman, V.D.; Touster, O. Asparagine-linked glycoprotein biosynthesis in rat brain: identification of glucosidase I, glucosidase II, and and endomannosidase (glucosyl mannosidase) (1990), Arch. Biochem. Biophys., 277, 114-121.
[Hiraizumi 1994] Hiraizumi, S.; Spohr, U.; Spiro, R.G. Ligand affinity chromatographic purification of rat liver Golgi endomannosidase (1994), J. Biol. Chem., 269, 4697-4700.
[Spiro 1997] Spiro, M.J.; Bhoyroo, V.D.; Spiro, R.G. Molecular cloning and expression of rat liver endo-alpha-mannosidase, an N-linked oligosaccharide processing enzyme (1997), J. Biol. Chem., 272, 29356-29363.
[Karaivanova 1998] Karaivanova, V.K.; Luan, P.; Spiro, R.G. Processing of viral envelope glycoprotein by the endomannosidase pathway: evaluation of host cell specificity (1998), Glycobiology, 8, 725-730.
[Dong 2000] Dong, Z.; Zuber, C.; Spiro, M.J.; Spiro, R.G.; Roth, J. Immunohistochemical evaluation of endomannosidase distribution in rat tissues: evidence for cell type-specific expression (2000), Histochem. Cell Biol., 114, 461-467.
[Spiro 2000] Spiro, M.J.; Spiro, R.G. Use of recombinant endomannosidase for evaluation of the processing of N-linked oligosaccharides of glycoproteins and their oligosaccharide-lipid precursors (2000), Glycobiology, 10, 521-529.
[Zuber 2000] Zuber, C.; Spiro, M.J.; Guhl, B.; Spiro, R.G.; Roth, J. Golgi apparatus immunolocalization of endomannosidase suggests post-endoplasmic reticulum glucose trimming: implications for quality control (2000), Mol. Biol. Cell, 11, 4227-4240.
[Roth 2003] Roth, J.; Ziak, M.; Zuber, C. The role of glucosidase II and endomannosidase in glucose trimming of asparagine-linked oligosaccharides (2003), Biochimie, 85, 287-294.
[Hamilton 2005] Hamilton, S.R.; Li, H.; Wischnewski, H.; Prasad, A.; Kerley-Hamilton, J.S.; Mitchell, T.; Walling, A.J.; Davidson, R.C.; Wildt, S.; Gerngross, T.U. Intact alpha-1,2-endomannosidase is a typical type II membrane protein (2005), Glycobiology, 15, 615-624.
[Torossi 2006] Torossi, T.; Fan, J.Y.; Sauter-Etter, K.; Roth, J.; Ziak, M. Endomannosidase processes oligosaccharides of alpha1-antitrypsin and its naturally occurring genetic variants in the Golgi apparatus (2006), Cell. Mol. Life Sci., 63, 1923-1932.
[Torossi 2007] Torossi, T.; Roth, J.; Ziak, M. A single tryptophan residue of endomannosidase is crucial for Golgi localization and in vivo activity (2007), Cell. Mol. Life Sci., 64, 1881-1889.
[Farrer 2009] Farrer, L.A.; Kranzler, H.R.; Yu, Y.; Weiss, R.D.; Brady, K.T.; Anton, R.; Cubells, J.F.; Gelernter, J. Association of variants in MANEA with cocaine-related behaviors (2009), Arch. Gen. Psychiatry, 66, 267-274.
[Stehli 2008] Stehli, J.; Torossi, T.; Ziak, M. Triple arginines in the cytoplasmic tail of endomannosidase are not essential for type II membrane topology and Golgi localization (2008), Cell. Mol. Life Sci., 65, 1609-1619.
[Torossi 2010] Torossi, T.; Guhl, B.; Roth, J.; Ziak, M. Endomannosidase undergoes phosphorylation in the Golgi apparatus (2010), Glycobiology, 20, 55-61.
[Iwamoto 2014] Iwamoto, S.; Kasahara, Y.; Kamei, K.; Seko, A.; Takeda, Y.; Ito, Y.; Matsuo, I. Measurement of endo-alpha-mannosidase activity using a fluorescently labeled oligosaccharide derivative (2014), Biosci. Biotechnol. Biochem., 78, 927-936.
[Hakki 2015] Hakki, Z.; Thompson, A.J.; Bellmaine, S.; Speciale, G.; Davies, G.J.; Williams, S.J. Structural and kinetic dissection of the endo-alpha-1,2-mannanase activity of bacterial GH99 glycoside hydrolases from Bacteroides spp. (2015), Chemistry, 21, 1966-1977.
[Kukushkin 2012] Kukushkin, N.V.; Easthope, I.S.; Alonzi, D.S.; Butters, T.D. Restricted processing of glycans by endomannosidase in mammalian cells (2012), Glycobiology, 22, 1282-1288.
[Thompson 2012] Thompson, A.J.; Williams, R.J.; Hakki, Z.; Alonzi, D.S.; Wennekes, T.; Gloster, T.M.; Songsrirote, K.; Thomas-Oates, J.E.; Wrodnigg, T.M.; Spreitz, J.; Stuetz, A.E.; Butters, T.D.; Williams, S.J.; Davies, G.J. Structural and mechanistic insight into N-glycan processing by endo-alpha-mannosidase (2012), Proc. Natl. Acad. Sci. USA, 109, 781-786.
[Jensen 2014] Jensen, K.P.; Stein, M.B.; Kranzler, H.R.; Yang, B.Z.; Farrer, L.A.; Gelernter, J. The alpha-endomannosidase gene (MANEA) is associated with panic disorder and social anxiety disorder (2014), Transl. Psychiatry, 4, e353.
[Dedola 2016] Dedola, S.; Izumi, M.; Makimura, Y.; Seko, A.; Kanamori, A.; Takeda, Y.; Ito, Y.; Kajihara, Y. Direct assay for endo-alpha-mannosidase substrate preference on correctly folded and misfolded model glycoproteins (2016), Carbohydr. Res., 434, 94-98 .
[Iwamoto 2017] Iwamoto, S.; Kasahara, Y.; Yoshimura, Y.; Seko, A.; Takeda, Y.; Ito, Y.; Totani, K.; Matsuo, I. Endo-alpha-mannosidase-catalyzed transglycosylation (2017), ChemBioChem, 18, 1376-1378 .
[BRENDA reference 750327] BRENDA reference 750327 
[Petricevic 2017] Petricevic, M.; Sobala, L.F.; Fernandes, P.Z.; Raich, L.; Thompson, A.J.; Bernardo-Seisdedos, G.; Millet, O.; Zhu, S.; Sollogoub, M.; Jimenez-Barbero, J.; Rovira, C.; Davies, G.J.; Williams, S.J. Contribution of shape and charge to the inhibition of a family GH99 endo-alpha-1,2-mannanase (2017), J. Am. Chem. Soc., 139, 1089-1097 .